UTS2: pathway-derived functional interactions
Reactome functional interaction network. Organism: Homo sapiens.

- UTS2 is acted on by [catalysis, shared input] CYSLTR1, CYSLTR2.
- UTS2 is functionally linked, without direction, to [same complex, shared input] GNA11, GNA14, GNA15, GNAQ, GNB1, GNG2, UTS2R.